RTN3 (Homo sapiens): relations recorded in Comparative Toxicogenomics Database
Gene-to-gene relations here were derived automatically, often by joining two papers through a shared chemical. They need not mean that one gene acts on the other.

RTN3 has its expression controlled by FGF2 [PMID 37664457]; NOG [PMID 27188386]; TP53 [PMID 19363521].
RTN3 has its state changed by AQP7 [PMID 11972053, 32406909]; AQP9 [PMID 11972053, 19341753, 32406909]; AS3MT [PMID 28537708, 32406909]; CTSL [PMID 23968587, 32406909]; GSTO1 [PMID 16930657, 32406909]; OGA; PNP [PMID 12928150, 19248796, 32406909]; SLCO1B1 [PMID 16479312, 32406909].
RTN3 is affected by 17beta-estradiol [PMID 17404688]; 2,2',4,4'-Tetrabromodiphenyl ether [PMID 31675489]; 2,4,6-tribromophenol [PMID 31675489]; 2,4-dibromophenyl 2,4,6-tribromophenyl ether [PMID 31675489]; 3,3',5,5'-tetrabromobisphenol A [PMID 31675489]; 3-methylcholanthrene [PMID 20348232]; 5-aza-2'-deoxycytidine [PMID 19363521]; Delta(9)-tetrahydrocannabinol [PMID 29691375]; FR900359 [PMID 37730182]; N(alpha)-methyl-L-tryptophan [PMID 31054353]; aflatoxin B1 [PMID 23630614, 27153756]; arsenite(3-) [PMID 32406909]; benzo[a]pyrene [PMID 26238291]; bisphenol A [PMID 26063408, 30903817, 31601247, 31675489, 33376534]; caffeine [PMID 35688186]; cobalt dichloride [PMID 19320972, 19376846]; cyclosporin A [PMID 19770486, 20106945, 27989131]; decabromodiphenyl ether [PMID 31675489]; diuron [PMID 35967413]; dorsomorphin [PMID 27188386]; doxorubicin [PMID 29803840]; enzyme inhibitor [PMID 23301498]; fulvestrant [PMID 31601247]; hydrogen peroxide [PMID 21179406]; ivermectin [PMID 32959892].
RTN3 is affected by lead(0) [PMID 28903495]; paracetamol [PMID 29067470, 33387578]; piroxicam [PMID 21858171]; progesterone [PMID 17404688]; sarin [PMID 19522546]; sunitinib [PMID 31533062]; tert-butyl hydroperoxide [PMID 15336504]; trichostatin A [PMID 24935251, 26272509, 27188386]; urethane [PMID 28818685]; valproic acid [PMID 23179753, 25979313, 29154799].
RTN3 is in a complex with AHR; G3BP1.